Hydrogen sulfide biosynthesis in Teredinibacter turnerae (strain ATCC 39867 / T7901)

Class: Sulfur metabolism

Sub-pathway: sulfite from sulfate
Step 1 of 3: Sulfate adenylyltransferase subunit 1, gene cysN (TERTU_1387), UniProt C5BSJ5, EC 2.7.7.4
  sulfate + ATP + H(+) = adenosine 5'-phosphosulfate + diphosphate [RHEA:18133]
  Function: With CysD forms the ATP sulfurylase (ATPS) that catalyzes the adenylation of sulfate producing adenosine 5'-phosphosulfate (APS) and diphosphate, the first enzymatic step in sulfur assimilation pathway. APS synthesis involves the formation of a high-energy phosphoric-sulfuric acid anhydride bond driven by GTP hydrolysis by CysN coupled to ATP hydrolysis by CysD.
  Evidence for the pathway: by sequence model
